MNXR97374: 23dhbsz secretion

Reaction: 2-3-dihydroxybenzoylserine trimer [side 1] = 2-3-dihydroxybenzoylserine trimer [side 2]
Mass and charge balanced. Transport between compartments.
Compounds:
- 2-3-dihydroxybenzoylserine trimer (MNXM145882; biggM:23dhbzs3)

The same reaction in each source database:
- BiGG DHBSZ3tex (23dhbsz secretion): 2-3-dihydroxybenzoylserine trimer [extracellular] = 2-3-dihydroxybenzoylserine trimer [periplasm]
- BiGG EX_23dhbzs3_e (2-3-dihydroxybenzoylserine trimer Exchange): 2-3-dihydroxybenzoylserine trimer [model boundary] = 2-3-dihydroxybenzoylserine trimer [extracellular]
